# probable acetyltransferase (PA3460)

Organism: Pseudomonas aeruginosa PAO1
Location: Cytoplasmic
Specific function: ATP binding, metal ion binding, N-acetyltransferase activity, catalytic activity, nucleic acid binding, ATP-dependent helicase activity